EC 3.4.24.69: bontoxilysin (BRENDA) (part 2 of 11)
Reaction: Limited hydrolysis of proteins of the neuroexocytosis apparatus, synaptobrevin (also known as neuronal vesicle-associated membrane protein, VAMP), synaptosome-associated protein of 25 kDa (SNAP25) or syntaxin. No detected action on small molecule substrates

Burnett, J.C.; Schmidt, J.J.; Stafford, R.G.; Panchal, R.G.; Nguyen, T.L.; Hermone, A.R.; Vennerstrom, J.L.; McGrath, C.F.; Lane, D.J.; Sausville, E.A.; Zaharevitz, D.W.; Gussio, R.; Bavari, S. Novel small molecule inhibitors of botulinum neurotoxin A metalloprotease activity (2003), Biochem. Biophys. Res. Commun., 310, 84-93.
Organisms: Clostridium botulinum
Natural substrates and products: SNARE-protein + H2O -> ? (soluble NSF-attachment protein receptor)
Substrates and products: SNAP-25 + H2O -> ?; synaptobrevin + H2O -> ?; Syntaxin + H2O -> ?
Inhibitors (-): amodiaquine (antimalarial drug, 30% inhibition); bisquinoline Q2-15 (60% inhibition); bisquinoline Q2-61 (50% inhibition); Chloroquine (antimalarial drug, 20% inhibition); NSC 119889 (56% inhibition); NSC 130796 (48% inhibition); NSC 357756 (57% inhibition); NSC 402959 (40% inhibition); NSC 625324 (silver sulfadiazine) (100% inhibition); NSC 661755 (michellamine B) (62% inhibition); NSC 86372 (51% inhibition); Quinacrine (antimalarial drug, 30% inhibition)
Application: medicine (most lethal biological substance have been weaponized in highly toxic aerosol form to pose a significant dual threat to both civilian and military populations, there is an urgent need for therapeutic countermeasures against BoNTs)
Names used: BoNT; BoNT/A LC; neurotoxin A

Li, L.; Singh, B.R. Role of zinc binding in type A botulinum neurotoxin light chain's toxic structure (2000), Biochemistry, 39, 10581-10586.
Organisms: Clostridium botulinum
Substrates and products: SNAP-25 + H2O -> ? (synaptosomal-associated protein); synaptobrevin + H2O -> ? (VAMP)
Metals and ions: Zn2+ (zinc endopeptidase, contains 1 Zn2+/molecule)
KM: 0.041 mM for SNAP-25 (pH 7.0, 37°C, holo-light chain); 0.055 mM for SNAP-25 (pH 7.0, 37°C, light chain Zn2+ replenished)
kcat: 1.2 s-1 for SNAP-25 (pH 7.0, 37°C, light chain Zn2+ replenished); 2.3 s-1 for SNAP-25 (pH 7.0, 37°C, holo-light chain)
Molecular weight: 50000 Da (light chain, enzymatic subunit)
Thermal stability: 44-52 °C (temperature denaturation Tm is significantly decreased upon removal of Zn2+)
Names used: BoNT/A; type A botulinum neurotoxin light chain

Simpson, L.L. Identification of the characteristics that underlie botulinum toxin potency: implications for designing novel drugs (2000), Biochimie, 82, 943-953.
Organisms: Clostridium baratii, Clostridium botulinum, Clostridium butyricum
Molecular weight: 150000 Da [Clostridium butyricum, Clostridium botulinum, Clostridium baratii]
Application: medicine (designing of novel drugs) [Clostridium butyricum, Clostridium botulinum, Clostridium baratii]
Names used: botulinum toxin [Clostridium butyricum, Clostridium botulinum, Clostridium baratii]; botulinum toxin serotype E [Clostridium butyricum]; botulinum toxin serotype F [Clostridium baratii]

Washbourne, P.; Pellizzari, R.; Baldini, G.; Wilson, M.C.; Montecucco, C. Botulinum neurotoxin types A and E require the SNARE motif in SNAP-25 for proteolysis (1997), FEBS Lett., 418, 1-5.
Organisms: Clostridium botulinum
Natural substrates and products: only mammalian proteins, SNAP-25 from Drosophila sp. and Torpedo sp. are no substrates; SNAP-25 + H2O -> ? (mammalian synaptosome associated protein)
Substrates and products: SNAP-25 + H2O -> ? (synaptosome associated protein)
Metals and ions: Zn2+ (zinc endopeptidase)
Purification: commercial preparations of BoNT/A and BoNT/E further purified
Application: medicine (BoNT/A is the best available therapeutic agent of a variety of human diseases that benefit from a finctional inhibition of cholinergic terminals)
Names used: BoNT/A; BoNT/E; botulinum neurotoxin type A; botulinum neurotoxin type E

Adler, M.; Nicholson, J.D.; Cornille, F.; Hackley, B.E., Jr. Efficacy of a novel metalloprotease inhibitor on botulinum neurotoxin B activity (1998), FEBS Lett., 429, 234-238.
Organisms: Clostridium botulinum
Substrates and products: 50-mer synaptobrevin peptide + H2O -> ? ([Pya88]S39-88)
Metals and ions: Zn2+ (zinc metalloprotease)
Inhibitors (-): 7-N-phenylcarbamoylamino-4-chloro-3-propyloxyisocoumarin (ICD 1578); less than 10% inhibition with captopril
Names used: BoNT; BoNT/B; botulinum neurotoxin B

Schmidt, J.J.; Stafford, R.G.; Bostian, K.A. Type A botulinum neurotoxin proteolytic activity: development of competitive inhibitors and implications for substrate specificity at the S1' binding subsite (1998), FEBS Lett., 435, 61-64.
Organisms: Clostridium botulinum
Natural substrates and products: Ac-SNKTIDEANQRATKML-NH2 + H2O -> Ac-SNKTIDEANQ + RATKML-NH2 (synaptosomal protein); most potent neurotoxin known
Substrates and products: Ac-SNKTRIDCANQRATKML-NH2 + H2O -> Ac-SNKTRIDCANQ + RATKML-NH2; Ac-SNKTRIDEANQRATKML-NH2 + H2O -> Ac-SNKTRIDEANQ + RATKML-NH2; Ac-SNKTRIDEANQRCTKML-NH2 + H2O -> Ac-SNKTRIDEANQ + RCTKML-NH2; Ac-SNKTRIDECNQRATKML + H2O -> ?; Ac-SNKTRIDECNQRATKML-NH2 + H2O -> Ac-SNKTRIDECNQ + RATKML-NH2
Metals and ions: Zn2+ (zinc metalloprotease)
Inhibitors (-): Ac-SNKTRIDEACQRATKML-NH2; Ac-SNKTRIDEAN(D)CRATKML-NH2; Ac-SNKTRIDEAN(D)QCRATKML-NH2; Ac-SNKTRIDEANCRATKML-NH2; Ac-SNKTRIDEANQCATKML-NH2
Ki: 0.004 mM for Ac-SNKTRIDEAN(D)CRATKML-NH2 (pH 7.3, 37°C); 0.11 mM for Ac-SNKTRIDEANCRATKML-NH2 (pH 7.3, 37°C); 0.22 mM for Ac-SNKTRIDEACQRATKML-NH2 (pH 7.3, 37°C); 0.65 mM for Ac-SNKTRIDEAN(D)QCRATKML-NH2 (pH 7.3, 37°C); 2 mM for Ac-SNKTRIDEANQCATKML-NH2 (pH 7.3, 37°C)
KM: 0.4 mM for Ac-SNKTRIDECNQRATKML-NH2 (pH 7.3, 37°C); 0.59 mM for Ac-SNKTRIDCANQRATKML-NH2 (pH 7.3, 37°C); 0.89 mM for Ac-SNKTRIDEANQRCTKML-NH2 (pH 7.3, 37°C); 1.7 mM for Ac-SNKTRIDEANQRATKML-NH2 (pH 7.3, 37°C)
kcat: 4.6 s-1 for Ac-SNKTRIDECNQRATKML (pH 7.3, 37°C); 23 s-1 for Ac-SNKTRIDCANQRATKML-NH2 (pH 7.3, 37°C); 31 s-1 for Ac-SNKTRIDEANQRCTKML-NH2 (pH 7.3, 37°C); 47 s-1 for Ac-SNKTRIDEANQRATKML-NH2 (pH 7.3, 37°C)
Application: medicine (remarkably effective drug for treating a wide variety of muscle dysfunctions in humans)
Names used: botox A; type A botulinum neurotoxin

Schmidt, J.J.; Stafford, R.G. A high-affinity competitive inhibitor of type A botulinum neurotoxin protease activity (2002), FEBS Lett., 532, 423-426.
Organisms: Clostridium botulinum
Substrates and products: SNAP-25 + H2O -> ? (synaptosomal associated protein)
Inhibitors (-): 2-mercapto-3-phenylpropionyl-R; 2-mercapto-3-phenylpropionyl-RA; 2-mercapto-3-phenylpropionyl-RAAKML; 2-mercapto-3-phenylpropionyl-RAT; 2-mercapto-3-phenylpropionyl-RATAML; 2-mercapto-3-phenylpropionyl-RATK; 2-mercapto-3-phenylpropionyl-RATKAL; 2-mercapto-3-phenylpropionyl-RATKM; 2-mercapto-3-phenylpropionyl-RATKML; 2-mercapto-3-phenylpropionyl-RATKMLGSG; 2-mercapto-3-phenylpropionyl-RVTKML; N-acetyl-CRATKML-amide
Ki: 0.0003 mM for 2-mercapto-3-phenylpropionyl-RATKM (pH 7.3, 37°C); 0.0003 mM for 2-mercapto-3-phenylpropionyl-RATKML (pH 7.3, 37°C); 0.0003 mM for 2-mercapto-3-phenylpropionyl-RATKMLGSG (pH 7.3, 37°C); 0.0007 mM for 2-mercapto-3-phenylpropionyl-RATKAL (pH 7.3, 37°C); 0.0007 mM for 2-mercapto-3-phenylpropionyl-RAAKML (pH 7.3, 37°C); 0.002 mM for 2-mercapto-3-phenylpropionyl-RVTKML (pH 7.3, 37°C); 0.003 mM for 2-mercapto-3-phenylpropionyl-RATAML (pH 7.3, 37°C); 0.004 mM for 2-mercapto-3-phenylpropionyl-RATK (pH 7.3, 37°C); 0.03 mM for 2-mercapto-3-phenylpropionyl-RAT (pH 7.3, 37°C); 0.06 mM for 2-mercapto-3-phenylpropionyl-R (pH 7.3, 37°C); 0.06 mM for 2-mercapto-3-phenylpropionyl-RA (pH 7.3, 37°C)
Subunits: dimer (1 * 50000 + 1 * 100000, light chain and heavy chain, covalently linked by a disulfide bond)
Molecular weight: 50000 Da (1 * 50000 + 1 * 100000, light chain and heavy chain, covalently linked by a disulfide bond); 100000 Da (1 * 50000 + 1 * 100000, light chain and heavy chain, covalently linked by a disulfide bond)
Application: medicine (drug to treat certain muscle dysfunctions)
Names used: BoNT A; type A botulinum neurotoxin protease

Garcia, G.E.; Moorad, D.R.; Gordon, R.K. Buforin I, a natural peptide, inhibits botulinum neurotoxin B activity in vitro (1999), J. Appl. Toxicol., 19 Suppl 1, S19-22.
Organisms: Clostridium botulinum
Substrates and products: buforin I is no substrate; synaptobrevin + H2O -> ? (VAMP2)
Inhibitors (-): buforin I (natural peptide, isolated from the stomach of the Asian toad Bufo bufo gargarizans)
Molecular weight: 150000 Da (commercial preparation)
Names used: BoNT/B; botulinum neurotoxin B

Anne, C.; Turcaud, S.; Quancard, J.; Teffo, F.; Meudal, H.; Fournie-Zaluski, M.C.; Roques, B.P. Development of potent inhibitors of botulinum neurotoxin type B (2003), J. Med. Chem., 46, 4648-4656.
Organisms: Clostridium botulinum
Natural substrates and products: able to cleave selectively an essential component of neurotransmitter exocytosis, causing the syndrome of botulism characterized by flaccid paralysis
Metals and ions: Zn2+ (zincmetalloprotease)
Inhibitors (-): 4-(2-amino-3-sulfanylpropyl)benzamide; 4-(2-amino-3-sulfanylpropyl)benzenesulfonamide; 4-(2-amino-3-sulfanylpropyl)benzenesulfonic acid; 4-[((2S)-2-amino-3-[1-(1-benzylcarbamoyl-(2R)-2-phenylethylcarbamoyl)-(2S)-2-biphenyl-4-yl-ethylcarbamoyl]-3(S)sulfanylpropyl)]benzoic acid; 4-[((2S)-2-amino-3-[1-(1-benzylcarbamoyl-(2S)-2-(4-hydroxyphenyl)ethylcarbamoyl)-(2S)-2-biphenyl-4-yl-ethylcarbamoyl]-3(S)sulfanylpropyl)]benzoic acid; 4-[((2S)-2-amino-3-[1-(1-benzylcarbamoyl-(2S)-2-phenylethylcarbamoyl)-(2S)-2-(1H-indol-3-yl)ethylcarbamoyl]-3(S)sulfanylpropyl)]benzoic acid; 4-[(2S)-2-amino-3-[1-(1-benzylcarbamoyl-(2S)-2-(3H-imidazol-4-yl)ethylcarbamoyl]-(2S)-2-biphenyl-4-ylethylcarbamoyl)-3(S)sulfanylpropyl]benzoic acid; 4-[(2S)-2-amino-3-[1-(1-benzylcarbamoyl-(2S)-2-methylbutylcarbamoyl)-(2S)-2-biphenyl-4-ylethylcarbamoyl]-3(S)-sulfanylpropyl]benzoic acid; 4-[(2S)-2-amino-3-[1-(1-benzylcarbamoyl-(2S)-2-phenylethylcarbamoyl)-(2R)-2-biphenyl-4-yl-ethylcarbamoyl]-3(S)sulfanylpropyl]benzoic acid; 4-[(2S)-2-amino-3-[1-(1-benzylcarbamoyl-(2S)-2-phenylethylcarbamoyl)-(2S)-2-(1-methyl-1H-indol-3-yl)ethylcarbamoyl]-3(S)sulfanylpropyl] benzoic acid; 4-[(2S)-2-amino-3-[1-(1-benzylcarbamoyl-(2S)-2-phenylethylcarbamoyl)-(2S)-2-naphthalen-1-yl-ethylcarbamoyl]-3(S)sulfanylpropyl] benzoic acid; 4-[(2S)-2-amino-3-[1-(1-benzylcarbamoyl-(2S)-2-phenylethylcarbamoyl]-3(S)sulfanylpropyl)] benzoic acid; 4-[(2S)-2-amino-3-[1-(2S)-2-benzol[beta]thiophen-3-yl-1-benzylcarbamoylethylcarbamoyl-(2S)-2-biphenyl-4-yl-ethylcarbamoyl]-3-(S)-sulfanylpropyl] benzoic acid; 4-[(2S)-2-amino-3-[1-(2S)-2-benzo[b]thiophen-3-yl-1-benzylcarbamoylethylcarbamoyl-(2S)-2-biphenyl-4-yl-ethylcarbamoyl]-3(S)-sulfanylpropyl]benzoic acid; 4-{(2S)-2-amino-3-[1-(1-benzylcarbamoyl-(2R)-2-phenylethylcarbamoyl)-(2S)-2-biphenyl-4-yl-ethylcarbamoyl]-3(S)sulfanylpropyl}benzoic acid; 4-{(2S)-2-amino-3-[1-(1-benzylcarbamoyl-(2S)-2-(3H-imidazol-4-yl)ethylcarbamoyl]-(2S)-2-biphenyl-4-yl-ethylcarbamoyl}-3(S)sulfanylpropyl)}benzoic acid; 4-{(2S)-2-amino-3-[1-(1-benzylcarbamoyl-(2S)-2-(4-hydroxyphenyl)ethylcarbamoyl)-(2S)-2-biphenyl-4-yl-ethylcarbamoyl]-3(S)sulfanylpropyl}benzoic acid; 4-{(2S)-2-amino-3-[1-(1-benzylcarbamoyl-(2S)-2-phenylethylcarbamoyl)-(2R)-2-biphenyl-4-yl-ethylcarbamoyl]-3(S)sulfanylpropyl}benzoic acid; 4-{(2S)-2-amino-3-[1-(1-benzylcarbamoyl-(2S)-2-phenylethylcarbamoyl)-(2S)-2-(1-methyl-1H-indol-3-yl)ethylcarbamoyl]-3(S)sulfanylpropyl}benzoic acid; 4-{(2S)-2-amino-3-[1-(1-benzylcarbamoyl-(2S)-2-phenylethylcarbamoyl)-(2S)-2-(1H-indol-3-yl)ethylcarbamoyl]-3(S)sulfanylpropyl}benzoic acid; 4-{(2S)-2-amino-3-[1-(1-benzylcarbamoyl-(2S)-2-phenylethylcarbamoyl)-(2S)-2-naphthalen-1-yl-ethylcarbamoyl]-3(S)sulfanylpropyl}benzoic acid; 4-{(2S)-2-amino-3-[1-(1-benzylcarbamoyl-(2S)-2-phenylethylcarbamoyl]-3(S)-sulfanylpropyl)}benzoic acid
Ki: 0.00002 mM for 4-[(2S)-2-amino-3-[1-(2S)-2-benzol[beta]thiophen-3-yl-1-benzylcarbamoylethylcarbamoyl-(2S)-2-biphenyl-4-yl-ethylcarbamoyl]-3-(S)-sulfanylpropyl] benzoic acid; 0.00016 mM for 4-[(2S)-2-amino-3-[1-(1-benzylcarbamoyl-(2S)-2-phenylethylcarbamoyl]-3(S)sulfanylpropyl)] benzoic acid; 0.00017 mM for 4-[(2S)-2-amino-3-[1-(1-benzylcarbamoyl-(2S)-2-phenylethylcarbamoyl)-(2S)-2-(1-methyl-1H-indol-3-yl)ethylcarbamoyl]-3(S)sulfanylpropyl] benzoic acid; 0.00022 mM for 4-[(2S)-2-amino-3-[1-(1-benzylcarbamoyl-(2S)-2-phenylethylcarbamoyl)-(2S)-2-naphthalen-1-yl-ethylcarbamoyl]-3(S)sulfanylpropyl] benzoic acid; 0.00035 mM for 4-[((2S)-2-amino-3-[1-(1-benzylcarbamoyl-(2S)-2-phenylethylcarbamoyl)-(2S)-2-(1H-indol-3-yl)ethylcarbamoyl]-3(S)sulfanylpropyl)]benzoic acid; 0.0005 mM for 4-[(2S)-2-amino-3-[1-(1-benzylcarbamoyl-(2S)-2-(3H-imidazol-4-yl)ethylcarbamoyl]-(2S)-2-biphenyl-4-ylethylcarbamoyl)-3(S)sulfanylpropyl]benzoic acid; 0.00054 mM for 4-[(2S)-2-amino-3-[1-(1-benzylcarbamoyl-(2S)-2-phenylethylcarbamoyl)-(2R)-2-biphenyl-4-yl-ethylcarbamoyl]-3(S)sulfanylpropyl]benzoic acid; 0.00054 mM for 4-[(2S)-2-amino-3-[1-(1-benzylcarbamoyl-(2S)-2-methylbutylcarbamoyl-(2S)-2-biphenyl-4-ylethylcarbamoyl]-3(S)-sulfanylpropyl)] benzoic acid; 0.00058 mM for 4-[((2S)-2-amino-3-[1-(1-benzylcarbamoyl-(2R)-2-phenylethylcarbamoyl)-(2S)-2-biphenyl-4-yl-ethylcarbamoyl]-3(S)sulfanylpropyl)]benzoic acid; 0.00081 mM for 4-[((2S)-2-amino-3-[1-(1-benzylcarbamoyl-(2S)-2-(4-hydroxyphenyl)ethylcarbamoyl)-(2S)-2-biphenyl-4-yl-ethylcarbamoyl]-3(S)sulfanylpropyl)]benzoic acid; 0.022 mM for 4-(2-amino-3-sulfanylpropyl)benzenesulfonic acid; 0.06 mM for 4-(2-amino-3-sulfanylpropyl)benzamide; 0.065 mM for 4-(2-amino-3-sulfanylpropyl)benzenesulfonamide
Subunits: dimer (1 * 50000 + 1 * 100000, light chain LC and heavy chain HC, linked by a disulfide bridge)
Molecular weight: 50000 Da (1 * 50000 + 1 * 100000, light chain LC and heavy chain HC, linked by a disulfide bridge); 100000 Da (1 * 50000 + 1 * 100000, light chain LC and heavy chain HC, linked by a disulfide bridge); 150000 Da
Application: medicine (design of inhibitors to treat food-borne, wound and infant botulism, rare but severe diseases, moreover, the enzyme can be used as biological warfare, because of its easiness of production and very high toxicity)
Names used: BoNT/B; botulinum neurotoxin type B

Schmidt, J.J.; Bostian, K.A. Endoproteinase activity of type A botulinum neurotoxin: substrate requirements and activation by serum albumin (1997), J. Protein Chem., 16, 19-26.
Organisms: Clostridium botulinum
Natural substrates and products: most potent toxin known
Substrates and products: neuronal proteinSNAP-25 + H2O -> ?; SNKTRIDEAAQRATKML + H2O -> SNKTRIDEAAQ + RATKML (synthetic peptide substrate); SNKTRIDEANBRATKML + H2O -> SNKTRIDEANB + RATKML (synthetic peptide substrate); SNKTRIDEANNRATKML + H2O -> SNKTRIDEANN + RATKML (synthetic peptide substrate); SNKTRIDEANQRABKML + H2O -> SNKTRIDEANQ + RABKML (synthetic peptide substrate); SNKTRIDEANQRASKML + H2O -> SNKTRIDEANQ + RASKML (synthetic peptide substrate); SNKTRIDEANQRATAML + H2O -> SNKTRIDEANQ + RATAML (synthetic peptide substrate); SNKTRIDEANQRATK + H2O -> SNKTRIDEANQ + RATK (synthetic peptide substrate); SNKTRIDEANQRATKAL + H2O -> SNKTRIDEANQ + RATKAL (synthetic peptide substrate); SNKTRIDEANQRATKM + H2O -> SNKTRIDEANQ + RATKM (synthetic peptide substrate); SNKTRIDEANQRATKML + H2O -> SNKTRIDEANQ + RATKML (synthetic peptide substrate); SNKTRIDEANQRATKXL + H2O -> SNKTRIDEANQ + RATKXL (synthetic peptide substrate); SNKTRIDEANQRBTKML + H2O -> SNKTRIDEANQ + RBTKML (synthetic peptide substrate); SNKTRIDEBNQRATKML + H2O -> SNKTRIDEBNQ + RATKML (synthetic peptide substrate); SNKTRIDQANQRATKML + H2O -> ?; SNKTRINEAAQRATKML + H2O -> SNKTRINEAAQ + RATKML (synthetic peptide substrate); SNKTRINEANQRATKML + H2O -> ?
Metals and ions: Zn2+ (zinc-dependent endoproteinase)
Activators (+): bovine serum albumin (stimulates hydrolysis of synthetic peptides); goat serum albumin (stimulates hydrolysis of synthetic peptides); horse serum albumin (stimulates hydrolysis of synthetic peptides); Human serum albumin (stimulates hydrolysis of synthetic peptides); stimulation specific to serum albumins, bovine gamma globulin, ovalbumin, lysozyme, ribonuclease, and gelatin have no effect; rabbit serum albumin (stimulates hydrolysis of synthetic peptides); sheep serum albumin (stimulates hydrolysis of synthetic peptides)
KM: 0.58 mM for SNKTRIDEANQRATKXL (pH 7.3, 37°C); 0.6 mM for SNKTRIDEAAQRATKML (pH 7.3, 37°C); 0.75 mM for SNKTRIDQANQRATKML (pH 7.3, 37°C); 0.75 mM for SNKTRIDEANNRATKML (pH 7.3, 37°C); 0.82 mM for SNKTRINEANQRATKML (pH 7.3, 37°C); 0.83 mM for SNKTRIDEANBRATKML (pH 7.3, 37°C); 0.9 mM for SNKTRIDEANQRATK (pH 7.3, 37°C); 1 mM for SNKTRIDEANQRATAML (pH 7.3, 37°C); 1.1 mM for SNKTRIDEBNQRATKML (pH 7.3, 37°C); 1.2 mM for SNKTRIDEANQRATKML (pH 7.3, 37°C); 1.3 mM for SNKTRIDEANQRABKML (pH 7.3, 37°C); 1.6 mM for SNKTRIDEANQRATKM (pH 7.3, 37°C); 1.7 mM for SNKTRIDEANQRATKML (pH 7.3, 37°C); 1.8 mM for SNKTRIDEANQRBTKML (pH 7.3, 37°C); 1.9 mM for SNKTRIDEANQRATKAL (pH 7.3, 37°C)
kcat: 1 s-1 for SNKTRIDEANQRATK (pH 7.3, 37°C); 1.8 s-1 for SNKTRIDEAAQRATKML (pH 7.3, 37°C); 5 s-1 for SNKTRINEANQRATKML (pH 7.3, 37°C); 7.7 s-1 for SNKTRIDEANBRATKML (pH 7.3, 37°C); 8 s-1 for SNKTRIDEANQRATAML (pH 7.3, 37°C); 9 s-1 for SNKTRIDEANQRATKML (pH 7.3, 37°C); 11 s-1 for SNKTRIDEBNQRATKML (pH 7.3, 37°C); 19 s-1 for SNKTRIDEANNRATKML (pH 7.3, 37°C); 25 s-1 for SNKTRIDEANQRATKAL (pH 7.3, 37°C); 30 s-1 for SNKTRIDEANQRATKXL (pH 7.3, 37°C); 35 s-1 for SNKTRIDEANQRABKML (pH 7.3, 37°C); 39 s-1 for SNKTRIDEANQRBTKML (pH 7.3, 37°C); 47 s-1 for SNKTRIDEANQRATKML (pH 7.3, 37°C); 51 s-1 for SNKTRIDQANQRATKML (pH 7.3, 37°C); 56 s-1 for SNKTRIDEANQRATKM (pH 7.3, 37°C)
Names used: botox A; type A botulinum neurotoxin

Antharavally, B.S.; DasGupta, B.R. Covalent structure of botulinum neurotoxin type B; location of sulfhydryl groups and disulfide bridge and identification of C-termini of light and heavy chains (1998), J. Protein Chem., 17, 417-428.
Organisms: Clostridium botulinum
Protein: proteolytic strain okra
Molecular weight: 150000 Da (amino acid sequence)
Names used: botulinum neurotoxin type B; NT

Sagane, Y.; Watanabe, T.; Kouguchi, H.; Sunagawa, H.; Inoue, K.; Fujinaga, Y.; Oguma, K.; Ohyama, T. Dichain structure of botulinum neurotoxin: identification of cleavage sites in types C, D, and F neurotoxin molecules (1999), J. Protein Chem., 18, 885-892.
Organisms: Clostridium botulinum, Clostridium botulinum CB16, Clostridium botulinum Stockholm
Protein: P18640, botD (P19321), botF (P30996) (botF (P30996): strain Oslo, strain 202F) [Clostridium botulinum]; botD (P19321) [Clostridium botulinum CB16]; P18640 [Clostridium botulinum Stockholm]
Subunits: dimer (1 * 50000 + 1 * 100000, light chain and heavy chain yielded by posttranslational modification by bacterial or exogenous proteases) [Clostridium botulinum]
Molecular weight: 50000 Da (1 * 50000 + 1 * 100000, light chain and heavy chain yielded by posttranslational modification by bacterial or exogenous proteases) [Clostridium botulinum]; 100000 Da (1 * 50000 + 1 * 100000, light chain and heavy chain yielded by posttranslational modification by bacterial or exogenous proteases) [Clostridium botulinum]; 150000 Da [Clostridium botulinum]
Names used: botulinum neurotoxin type C [Clostridium botulinum]; botulinum neurotoxin type D [Clostridium botulinum]; botulinum neurotoxin type F [Clostridium botulinum]

Ahmed, S.A.; Byrne, M.P.; Jensen, M.; Hines, H.B.; Brueggemann, E.; Smith, L.A. Enzymatic autocatalysis of botulinum A neurotoxin light chain (2001), J. Protein Chem., 20, 221-231.
Organisms: Clostridium botulinum
Natural substrates and products: undergoes autocatalytic proteolytic processing and fragmentation
Substrates and products: SNAP-25 + H2O -> ?
Metals and ions: Zn2+ (zinc endopeptidase, Zn2+ is the natural cofactor of the light chain)
Inhibitors (-): CRATKML (competitive peptide inhibitor)
Ki: 0.002 mM for CRATKML (pH 6.5, 22°C)
Names used: BoNT; botulinum A neurotoxin light chain

Li, L.; Singh, B.R. High-level expression, purification, and characterization of recombinant type A botulinum neurotoxin light chain (1999), Protein Expr. Purif., 17, 339-344.
Organisms: Clostridium botulinum
Metals and ions: Zn2+ (zinc endopeptidase)
Molecular weight: 50000 Da (light chain, SDS-PAGE)
pI: 8.7 (light chain, isoelectric focusing)
Cloning: recombinant light chain type A BoNT LC expressed in Escherichia coli HB101
Purification: recombinant light chain
Names used: BoNT LC; type A botulinum neurotoxin light chain

Raffestin, S.; Marvaud, J.C.; Cerrato, R.; Dupuy, B.; Popoff, M.R. Organization and regulation of the neurotoxin genes in Clostridium botulinum and Clostridium tetani (2004), Anaerobe, 10, 93-100.
Organisms: Clostridium botulinum
Natural substrates and products: boutulinum neurotoxin is a potent inhibitor of neuroexocytosis. Organization and regulation of the neurotoxin gene. The botulinum neurotoxin and non-toxic protein genes are organized in two polycistronic operons transcribed in opposite orientation

Agarwal, R.; Binz, T.; Swaminathan, S. Structural analysis of botulinum neurotoxin serotype F light chain: implications on substrate binding and inhibitor design (2005), Biochemistry, 44, 11758-11765.
Organisms: Clostridium botulinum
Crystal structure: high-resolution structure of botulinum neurotoxin serotype F light chain in two crystal forms, sitting drop vapor diffusion method
Cloning: botulinum neurotoxin serotype F light chain
Purification: botulinum neurotoxin serotype F light chain
Names used: BoNT/F

Schmidt, J.J.; Stafford, R.G. Botulinum neurotoxin serotype F: identification of substrate recognition requirements and development of inhibitors with low nanomolar affinity (2005), Biochemistry, 44, 4067-4073.
Organisms: Clostridium botulinum
Substrates and products: vesicle-associated membrane protein VAMP + H2O -> ? (BoNT F cleaves VAMP between residues Q58 and K59. The minimum substrate is a peptide containing VAMP residues 32-65, which includes only one of the two VAMP structural motifs thought to be required for botulinum substrate recognition. BoNT F exhibits a strict requirement for residues D57 (P2), K59 (P1'), and L60 (P2'), but peptides containing substitutions for R56 (P3), Q58 (P1), and S61 (P3') are cleaved. Therefore, the P2, P1', and P2'?residues of VAMP are of paramount importance for BoNT F substrate recognition near the scissile bond)
Inhibitors (-): AQVDEVVDIMRVNVDKVLERDQ (residues 37-58 of vesicle-associated membrane protein VAMP. Inhibitor exhibits a high degree of specificity for BoNT F, compared to other BoNT serotypes); GGPPAPPPNLTSNRRLQQTQAQVDEVVDIMRVNVDKVLERDQ (residues 17-58 of vesicle-associated membrane protein VAMP); LQQTQAQVDEVVDIMRVNVDKVLERDQ (residues 32-58 of vesicle-associated membrane protein VAMP. Inhibitor exhibits a high degree of specificity for BoNT F, compared to other BoNT serotypes); PPPNLTSNRRLQQTQAQVDEVVDIMRVNVDKVLERDQ (residues 22-58 of vesicle-associated membrane protein VAMP. Inhibitor exhibits a high degree of specificity for BoNT F, compared to other BoNT serotypes); TSNRRLQQTQAQVDEVVDIMRVNVDKVLERDQ (residues 27-58 of vesicle-associated membrane protein VAMP. Inhibitor exhibits a high degree of specificity for BoNT F, compared to other BoNT serotypes); VVDIMRVNVDKVLERDQ (residues 42-58 of vesicle-associated membrane protein VAMP. Inhibitor exhibits a high degree of specificity for BoNT F, compared to other BoNT serotypes)
Ki: 0.000034 mM for LQQTQAQVDEVVDIMRVNVDKVLERDQ; 0.00028 mM for AQVDEVVDIMRVNVDKVLERDQ; 0.001 mM for PPPNLTSNRRLQQTQAQVDEVVDIMRVNVDKVLERDQ; 0.0013 mM for GGPPAPPPNLTSNRRLQQTQAQVDEVVDIMRVNVDKVLERDQ; 0.0019 mM for TSNRRLQQTQAQVDEVVDIMRVNVDKVLERDQ; 0.009 mM for VVDIMRVNVDKVLERDQ
Names used: BoNT F

Agarwal, R.; Binz, T.; Swaminathan, S. Analysis of active site residues of botulinum neurotoxin E by mutational, functional, and structural studies: Glu335Gln is an apoenzyme (2005), Biochemistry, 44, 8291-8302.
Organisms: Clostridium botulinum
Substrates and products: synaptosome-associated protein SNAP-25 + H2O -> hydrolyzed synaptosome-associated protein SNAP-25
KM: 0.0079 mM for synaptosome-associated protein SNAP-25 (37°C, pH 7.4, wild-type enzyme); 0.0097 mM for synaptosome-associated protein SNAP-25 (37°C, pH 7.4, mutant enzyme E335A); 0.01 mM for synaptosome-associated protein SNAP-25 (37°C, pH 7.4, mutant enzyme E335Q); 0.0112 mM for synaptosome-associated protein SNAP-25 (37°C, pH 7.4, mutant enzyme E249A); 0.0112 mM for synaptosome-associated protein SNAP-25 (37°C, pH 7.4, mutant enzyme R347A); 0.0113 mM for synaptosome-associated protein SNAP-25 (37°C, pH 7.4, mutant enzyme E158A/T159A/N160A)
kcat: 0.00075 s-1 for synaptosome-associated protein SNAP-25 (37°C, pH 7.4, mutant enzyme E335Q); 0.0058 s-1 for synaptosome-associated protein SNAP-25 (37°C, pH 7.4, mutant enzyme R347A); 0.144 s-1 for synaptosome-associated protein SNAP-25 (37°C, pH 7.4, mutant enzyme E335A); 0.4 s-1 for synaptosome-associated protein SNAP-25 (37°C, pH 7.4, mutant enzyme E249A); 0.836 s-1 for synaptosome-associated protein SNAP-25 (37°C, pH 7.4, mutant enzyme E158A/T159A/N160A); 3.13 s-1 for synaptosome-associated protein SNAP-25 (37°C, pH 7.4, wild-type enzyme); 4.29 s-1 for synaptosome-associated protein SNAP-25 (37°C, pH 7.4, wild-type enzyme); 6.08 s-1 for synaptosome-associated protein SNAP-25 (37°C, pH 7.4, mutant enzyme E158A/T159A/N160A)
Variants: E158A/T159A/N160A (kcat/KM for synaptosome-associated protein SNAP-25 is 7.4fold lower than the wild-type value); E212A/E335Q (no detectable activity with synaptosome-associated protein SNAP-25); E249A (kcat/KM for synaptosome-associated protein SNAP-25 is 20fold lower than the wild-type value); E335A (kcat/KM for synaptosome-associated protein SNAP-25 is 37fold lower than the wild-type value); E335Q (kcat/KM for synaptosome-associated protein SNAP-25 is 7300fold lower than the wild-type value. Mutation causes the toxin to transform into a persistent apoenzyme decoid of zinc); R347A (kcat/KM for synaptosome-associated protein SNAP-25 is 1060fold lower than the wild-type value); Y350A (no detectable activity with synaptosome-associated protein SNAP-25)
Crystal structure: botulinum neurotoxin E light chain, sitting drop vapor diffusion method
Purification: botulinum neurotoxin E light chain
Names used: botulinum neurotoxin E

Arndt, J.W.; Yu, W.; Bi, F.; Stevens, R.C. Crystal structure of botulinum neurotoxin type G light chain: serotype divergence in substrate recognition (2005), Biochemistry, 44, 9574-9580.
Organisms: Clostridium botulinum
Crystal structure: nanodroplet vapor diffusion method, crystal structure of botulinum neurotoxin type G light chain at 2.35 A resolution
Names used: BoNT/G; botulinum neurotoxin type G

Arndt, J.W.; Chai, Q.; Christian, T.; Stevens, R.C. Structure of botulinum neurotoxin type D light chain at 1.65 A resolution: repercussions for VAMP-2 substrate specificity (2006), Biochemistry, 45, 3255-3262.
Organisms: Clostridium botulinum
Substrates and products: vesicle-associated membrane protein VAMP-2 + H2O -> ?
Crystal structure: nanodroplet vapor diffusion method, 1.65 A resolution crystal structure of the catalytic domain of BoNT serotype D light chain. Structural analysis has identified a hydrophobic pocket potentially involved in substrate recognition of the P1' VAMP residue (Leu 60) and a second remote site for recognition of the V1 SNARE motif that is critical for activity. A structural comparison of BoNT/D-LC with BoNT/F-LC that also recognizes VAMP-2 one residue away from the BoNT/D-LC site provides additional molecular details about the unique serotype specific activities. In particular, BoNT/D prefers a hydrophobic interaction for the V1 motif of VAMP-2, while BoNT/F adopts a more hydrophilic strategy for recognition of the same V1 motif
Names used: BoNT/D; botulinum neurotoxin type D

Montecucco, C.; Molgo, J. Botulinal neurotoxins: revival of an old killer (2005), Curr. Opin. Pharmacol., 5, 274-279.
Organisms: Clostridium botulinum
Natural substrates and products: BoNTs are the most toxic proteins known with mouse LD50 values in the range of 1-5 ng/kg. They are responsible for the pathophysiology of botulism. BoNTs enter peripheral cholinergic nerve terminals, where they cleave one or two of the three core proteins of the neuroexocytosis apparatus and elicit persistent but reversible inhibition of neurotransmitter release
Application: medicine (the enzyme is a useful therapeutic agent for many human syndroms caused by hyperactivity of cholinergic nerve terminals. Human diseases treated with BoNT/A: blepharospasm, hemifacial spasm, laryngeal dysphonia, head and neck dystonias, strabismus, limb dystonias, occupational cramps, anal fissure and rectal spasms, palmar and ascellar hyperhydrosis, hypersalivation and hypersweating, migraine headache, pain, bruxism, spasticity, urinary retention and pain, essential tremors, dysphagia and achalasia esophagea. BoNT/A is extensively used as a pharmaco-cosmetic)
Names used: BoNT

Kirma, N.; Ferreira, J.L.; Baumstark, B.R. Characterization of six type A strains of Clostridium botulinum that contain type B toxin gene sequences (2004), FEMS Microbiol. Lett., 231, 159-164.
Organisms: Clostridium botulinum
Organism: six type A strains of that contain type B toxin gene sequences

Gessler, F. A new scaleable method for the purification of botulinum neurotoxin type E (2005), J. Biotechnol., 119, 204-211.
Organisms: Clostridium botulinum
Purification: method is based on filtration and chromatography procedures only, which can easily be scaled up from the laboratory purification to industrial needs
Names used: botulinum neurotoxin type E

Bade, S.; Rummel, A.; Reisinger, C.; Karnath, T.; Ahnert-Hilger, G.; Bigalke, H.; Binz, T. Botulinum neurotoxin type D enables cytosolic delivery of enzymatically active cargo proteins to neurones via unfolded translocation intermediates (2004), J. Neurochem., 91, 1461-1472.
Organisms: Clostridium botulinum
Natural substrates and products: synaptosome-associated protein SNAP-25 + H2O -> ? (botulinum neurotoxin type D enables cytosolic delivery of enzymatically active cargo proteins to neurones via unfolded translocation intermediates)
Names used: botulinum neurotoxin type D

Couesnon, A.; Raffestin, S.; Popoff, M.R. Expression of botulinum neurotoxins A and E, and associated non-toxin genes, during the transition phase and stability at high temperature: analysis by quantitative reverse transcription-PCR (2006), Microbiology, 152, 759-770.
Organisms: Clostridium botulinum, Clostridium botulinum type A
Protein: type A; type E [Clostridium botulinum]; type A [Clostridium botulinum type A]
Thermal stability: 44 °C (BoNT/A activity significantly decreases after 30 min incubation and is not detected at 3 h or longer incubation time) [Clostridium botulinum]; 44 °C (BoNT/E is stable in culture supernatant at 44°C) [Clostridium botulinum]
Stability: BoNT/A is sensitive to proteolysis at 44°C. Only EDTA and EDTA (1 mM) block degradation [Clostridium botulinum]
Names used: BoNT/A [Clostridium botulinum]; BoNT/E [Clostridium botulinum]

Breidenbach, M.A.; Brunger, A.T. Substrate recognition strategy for botulinum neurotoxin serotype A (2004), Nature, 432, 925-929.
Organisms: Clostridium botulinum
Protein: serotype A
Substrates and products: synaptosome-associated protein SNAP-25 + H2O -> ? (significant structural changes near the toxin's catalytic pocket upon substrate binding, probably serving to render the protease competent for catalysis)
Crystal structure: complex of botulinum neurotoxin serotype A protease bound to human SNAP-25, 2.1 A resolution
Names used: botulinum neurotoxin serotype A; CNT endopeptidase

Singh, B.R. Botulinum neurotoxin structure, engineering, and novel cellular trafficking and targeting (2006), Neurotox. Res., 9, 73-92.
Organisms: Clostridium botulinum
Natural substrates and products: botulinum neurotoxins are a group of proteins produced by different strains of Clostridium botulinum, that are responsible for botulism disease
Substrates and products: synaptobrevin + H2O -> ? (hydrolyzed by BoNT/B, BoNT/D and BoNT/F); synaptosome-associated protein SNAP-25 + H2O -> ? (hydrolyzed by BoNT/A, BoNT/E and BoNT/CI)
Metals and ions: Zinc (zinc binding motif in the central region of the light chain)
Application: medicine (retargeting of BoNT endopeptidase into specific cells has an enormous potential of therapeutic use, not only for moderating release of hormones, peptides, and metabolites, but also disrupting cancer cell growth and functioning)
Names used: BoNT/A; BoNT/B; BoNT/D; BoNT/E; BoNT/F; Botulinum neurotoxin (a group of proteins produced by different strains of Clostridium botulinum, that are responsible for botulism disease)